# [Fructose-bisphosphate aldolase]-N6,N6,N6-trimethyl-L-lysine
KEGG compound C21365

[Properties]
Formula: C10H20N3O2R2

[Comment]
Generic compound in reaction hierarchy

[Cross-references]
PubChem: 319075062
